Pectin degradation in Shigella boydii serotype 18 (strain CDC 3083-94 / BS512)

Class: Glycan metabolism

Sub-pathway: 2-dehydro-3-deoxy-D-gluconate from pectin
Step 4 of 5: 4-deoxy-L-threo-5-hexosulose-uronate ketol-isomerase, gene kduI (SbBS512_E3017), UniProt B2TYP7, EC 5.3.1.17
  5-dehydro-4-deoxy-D-glucuronate = 3-deoxy-D-glycero-2,5-hexodiulosonate [RHEA:23896]
  Cofactors: Zn(2+)
  Function: Catalyzes the isomerization of 5-dehydro-4-deoxy-D-glucuronate to 3-deoxy-D-glycero-2,5-hexodiulosonate.
  Evidence for the pathway: by sequence model
